SynGO synapse annotation of Igf1
GO-CAM causal activity model. Organism: Mus musculus.
Rationale: [Figure 4. Syt10 Is Essential for STFP-Induced LTP of G-M Synapses] Figure 5. IGF1 Induces Rapid Postsynaptic Potentiation of G-M Synapses Requiring IGF1-R Signaling Figure 6. IGF1-R Signaling Is Required by STFP-Induced LTP of G-M Synapses Discussion: "Odor exposure in a social context during STFP induces sustained Ca2+ entry in mitral cell dendrites and triggers both glutamate release and IGF1 exocytosis. IGF1 acts on IGF1-R and potentiates G-M synaptic strength by recruiting more GABA-R, which may be a synaptic substrate for the association of odor signals and social context.". Experimental description: "Adult mice (age between 3 to 5 months old) with or without prior viral injections were used "

Annotated activities:
1. activity of Igf1 [knockout, patch-clamp recording: PMID 28683263]
   part of: postsynaptic modulation of chemical synaptic transmission (occurs in glutamatergic synapse (part of olfactory bulb)) [PMID 28683263]

Gene products: Igf1